Simplified overview of the pathways involved in miRNA regulation of gene expression in addiction
New insights into the roles of microRNAs in drug addiction and neuroplasticity. Jean-Luc Dreyer. Genome Med. 2010;2(12):92-92. PMC3025434, F1

Simplified overview of the pathways involved in miRNA regulation of gene expression in addiction. Neurotransmitters activate intracellular signaling pathways through binding to their different receptors, leading to activation of transcription factors. Transcriptional activation induces transcription of a large program of plasticity-related genes - leading to synaptic adaptation and favoring the formation of the addictive phenotype - together with transcription of primer miRNAs. Primer miRNAs are processed by Drosha/DGCR8, and then exported by exportin 5 as precursor miRNAs to be converted to mature miRNA by Dicer and other nucleases. Upon strand selection, the selected strand of the mature miRNA binds with Ago2 and the Risc complex to interact with its specific target. Perfect match with the target mRNA induces deadenylation and mRNA cleavage, while imperfect match prevents binding to ribosomes and blocks translation: in both cases expression is silenced. In many cases, miRNAs regulate gene expression (including plasticity-related genes) in a dynamic double negative feedback loop, as exemplified here with miR-181a/miR-124/let-7 d, involved in cocaine (adapted from [,]): the brain-enriched miR-124 is suppressed by chronic cocaine in the mesolimbic dopaminergic pathway (presumably by the induction of REST), which induces expression of genes encoding miR-124 targets (BDNF, integrin β1, NAC1, axon guidance molecules such as SEMA6A, and so on), while downregulation of let-7 d by cocaine results in induction of the genes encoding its targets (μ-opioid receptor, dopamine receptor D3R, semaphorins SEMA6A and SEM4C, PLAU, and so on); these genes (upregulated by cocaine) markedly induce miR-181a, causing downregulation of its targets (RGS4, PI4K2B, Per2, and so on), which in turn regulate expression of miR-124a and let-7 d. Abbreviations: Ago2, argonaute 2; ATF2, cAMP-dependent transcription factor 2; BDNF, brain-derived neurotrophic factor; CREB, cAMP-responsive element binding protein; DGCR8, DiGeorge syndrome critical region protein 8; Dicer, double-stranded RNA endoribonuclease III; 4E-BP, translational repressor protein; eEF1A, elongation factor 1A; eIF-4E, eukaryotic translation initiation factor 4E; MAPK, mitogen-activated protein kinase; mTOR, mammalian target of rapamycin; PI3K, phosphatidylinositol-3 kinase; PKA, protein kinase A; PLCγ: phospholipase C-γ; Risc, RNA-induced silencing complex; STAT4, signal transducer and activator of transcription protein 4; S6, ribosomal protein S6 kinase.

Automatic matches of the figure's words to Homo sapiens gene names (unchecked): BDNF, MTOR, ATF2, STAT4, AGO2, DROSHA, SEMA4C, PLAU, NRP2, RGS4, PER2
